Organism: Mycobacteriaceae
Source: RegPrecise 3
Regulator type: Transcription factor
Regulation mode: repressor
Genomes: Mycobacterium tuberculosis H37Rv (6 genes); Mycobacterium sp. JLS (7 genes); Mycobacterium marinum M (6 genes); Mycobacterium avium 104 (6 genes); Mycobacterium smegmatis str. MC2 155 (7 genes); Mycobacterium leprae TN (5 genes); Mycobacterium flavescens PYR-GCK (7 genes); Mycobacterium vanbaalenii PYR-1 (7 genes); Mycobacterium abscessus ATCC 19977 (6 genes)
Most common sites: TTGAGCGGAACAGACTCAA, TTGAGCGGGGTTCACTCAG, TTGAGCGCATCAGGTTCAA, TTAAGCGTGGTCGACTCAG, TTGAGTGCATCAGGCTCAG, TTGAGCGGGGTGCACTCAT

Regulated gene orthologs, most conserved first:
- dnaK (Chaperone protein DnaK): 9 of 9 genomes (Rv0350, Mjls_0449, MMAR_0637, MAV_4808, MSMEG_0709, ML2496, Mflv_0260, Mvan_0634, MAB_4273c)
- grpE (Heat shock protein GrpE): 9 of 9 genomes (Rv0351, Mjls_0450, MMAR_0638, MAV_4807, MSMEG_0710, ML2495, Mflv_0259, Mvan_0635, MAB_4272c)
- dnaJ (Chaperone protein DnaJ): 9 of 9 genomes (Rv0352, Mjls_0451, MMAR_0639, MAV_4806, MSMEG_0711, ML2494, Mflv_0258, Mvan_0636, MAB_4271c)
- hspR (Heat shock response transcriptional regulator HspR, MerR family): 9 of 9 genomes (Rv0353, Mjls_0452, MMAR_0640, MAV_4805, MSMEG_0713, ML2493, Mflv_0257, Mvan_0637, MAB_4270c)
- clpB (ATP-dependent chaperone ClpB): 9 of 9 genomes (Rv0384c, Mjls_0467, MMAR_0645, MAV_4793, MSMEG_0732, ML2490, Mflv_0246, Mvan_0659, MAB_4265c)
- hsp (Heat shock protein Hsp20): 8 of 9 genomes (Rv0251c, Mjls_0247, MMAR_0515, MAV_4906, MSMEG_0424, Mflv_0388, Mvan_0296, MAB_4402)
- lon (ATP-dependent Lon protease): 4 of 9 genomes (Mjls_2802, MSMEG_3582, Mflv_3336, Mvan_3064)

Regulog: HspR - Mycobacteriaceae
Biological process: Heat shock response
Effector: Heat shock
Regulator family: MerR
